Reaction: L-alanine:3-oxopropanoate aminotransferase
KEGG reaction R04187

## Equation
L-Alanine + (S)-Methylmalonate semialdehyde <=> Pyruvate + L-3-Aminoisobutanoate

## Compounds
Pyruvate (C00022, C3H4O3)
L-Alanine (C00041, C3H7NO2)
L-3-Aminoisobutanoate (C03284, C4H9NO2)
(S)-Methylmalonate semialdehyde (C06002, C4H6O3)

## Substrate-product pairs
Pyruvate / L-Alanine (RC00008)
L-3-Aminoisobutanoate / (S)-Methylmalonate semialdehyde (RC00160)

## Pathways
Valine, leucine and isoleucine degradation (map00280)
Metabolic pathways (map01100)

## Enzymes
beta-alanine---pyruvate transaminase (EC 2.6.1.18)

## Orthologs
beta-alanine--pyruvate transaminase (K00822)

## Cross-references
RHEA: 31074
